Acetophenones
Zeleboria, Comparative Toxicogenomics Database, MeSH D000098

Effects on cell and tissue processes:
- [citronellol co-treated with Acetophenones analog] results in increased male mating behavior (PMID 28625782)
